Relations of Homo sapiens PRPF4 in Comparative Toxicogenomics Database, through Pathway Commons
Gene-to-gene relations here were derived automatically, often by joining two papers through a shared chemical. They need not mean that one gene acts on the other.

PRPF4 has its expression controlled by TP53 [PMID 19946333].
PRPF4 is affected by 17beta-estradiol [PMID 19167446, 22574217]; 2,2',4,4'-Tetrabromodiphenyl ether [PMID 31675489]; 2,4,6-tribromophenol [PMID 31675489]; 2,4-dibromophenyl 2,4,6-tribromophenyl ether [PMID 31675489]; 3,3',5,5'-tetrabromobisphenol A [PMID 31675489]; 4,4'-sulfonyldiphenol [PMID 31945527]; CGP 52608 [PMID 28238834]; Enterolactone [PMID 19167446]; FR900359 [PMID 37730182]; Resveratrol [PMID 19167446, 23557933]; Yessotoxin [PMID 30679557]; aflatoxin B1 [PMID 22100608, 27153756]; arachidonic acid [PMID 16704987]; aristolochic acid A [PMID 33212167]; benzene [PMID 19162166]; benzo[a]pyrene diol epoxide I [PMID 20018196]; cadmium dichloride [PMID 24527689, 26472689]; cobalt dichloride [PMID 19376846]; coumestrol [PMID 19167446]; decabromodiphenyl ether [PMID 31675489]; doxorubicin [PMID 29803840]; ivermectin [PMID 32959892]; sodium arsenite [PMID 29319823, 34032870]; sunitinib [PMID 31533062]; tetrahydropalmatine [PMID 20109541].
PRPF4 is affected by torkinib [PMID 30679557]; triacsin C [PMID 16704987]; valproic acid [PMID 29154799].
PRPF4 is in a complex with RORA.